Proposed biosynthesis mechanisms for Compounds 1 and 2 by P
Isolation and Antibacterial Activity of Indole Alkaloids from Pseudomonas aeruginosa UWI-1. Antonio Ramkissoon, et al. Molecules. 2020 Aug;25(16):3744. PMC7464872, F2

Proposed biosynthesis mechanisms for Compounds 1 and 2 by P. aeruginosa UWI-1. Indole is proposed to originate from tryptophan degradation via an unclassified carbon–carbon lyase. The oxidative polymerization of homogentisate (HGA) to HGA melanin serves as the catalyst for the formation of compounds 1 and 2. Compound 1 is putatively formed via condensation of two molecules of indole and one molecule of indole-3-carboxaldehyde. Indole-3-carboxaldehyde is an intermediate product in the IAA synthesis pathway found in Pseudomonads. Compound 2 is putatively formed by the condensation of two molecules of indole and one molecule of benzaldehyde. Benzaldehyde is proposed to be derived as a product of polycyclic aromatic hydrocarbon metabolism by naphthalene 1,2-dioxygenase. The location of each gene involved in the biosynthesis is given in parentheses and is based on the genome of P. aeruginosa UWI-1 available from the European Nucleotide Archive (ENA) project number PRJEB32405 (https://www.ebi.ac.uk/ena/data/view/PRJEB32405).
